Candidate Homo sapiens genes, from OCR of the figure and alias matching: IRF6, TNF, IL18, IL6, NFKBIA, RELA, SYT1, GORASP1, WNK1, CD40, ARHGEF7, ASCC1, H3P40, NFKB1, TGFB1, TGFB2, TGFB3, GABPA, NFE2L2, HMOX1, TG, ACR, SLC2A4, AKT1, AKT2, AKT3, PIK3CA, PIK3CB, PIK3CD, PIK3CG, PIK3R3, PIK3R4, PIK3R5, PIK3R6, PIK3R1, PIK3R2, PRKAA1, PRKAA2, PRKAB1, PRKAB2, PRKAG1, PRKAG2, PRKAG3, ACACA, BMS1, ACACB

Caption: This image depicts the anti-inflammatory and antioxidant effects of I. obliquus on the kidney. Left: I. obliquus can reduce the concentration of proinflammatory cytokines such as PGE2, IL-1β, and TNF-α secreted by macrophages in kidney tissue, thus inhibiting the blood glucose-induced NF-κB activation and TGF-β release. Middle: I. obliquus treatment downregulates the TA-induced NF-Κb/TGF-β signaling pathway, and decreases the level of TG released by the pancreas, accompanied by decreased ACR and increased HDL/LDL. Hence, I. obliquus has a protective role in glomerular structure. Right: Oral administration of I. obliquus could increase the expression of GLUT4 and PI3K/Akt pathway in adipose tissue, as well as the AMPK/ACC pathway in diabetic mice.
Paper: Research Progress on Application of Inonotus obliquus in Diabetic Kidney Disease. Shuyue Wang, et al. J Inflamm Res. 2023;16:6349-6359. PMC10756068, F2
Pathway figure: Research Progress on Application of Inonotus obliquus in Diabetic Kidney Disease
